Relations of Homo sapiens CHCHD4 in Comparative Toxicogenomics Database, through Pathway Commons
Gene-to-gene relations here were derived automatically, often by joining two papers through a shared chemical. They need not mean that one gene acts on the other.

CHCHD4 has its expression controlled by NOG [PMID 27188386].
CHCHD4 has its state changed by AQP7 [PMID 11972053, 32406909]; AQP9 [PMID 11972053, 19341753, 32406909]; AS3MT [PMID 28537708, 32406909]; CTSL [PMID 23968587, 32406909]; GSTO1 [PMID 16930657, 32406909]; OGA; PNP [PMID 12928150, 19248796, 32406909]; SLCO1B1 [PMID 16479312, 32406909].
CHCHD4 is affected by 17beta-estradiol [PMID 31614463]; Arsenic [PMID 25304211]; Bisphenol B [PMID 34186270]; arsenite(3-) [PMID 32406909]; copper(II) sulfate [PMID 19549813]; dorsomorphin [PMID 27188386]; doxorubicin [PMID 29803840]; enzyme inhibitor [PMID 23301498]; hydrogen peroxide [PMID 18951874]; perfluorooctanoic acid [PMID 26879310]; trichostatin A [PMID 24935251, 26272509, 27188386]; urethane [PMID 28818685]; valproic acid [PMID 23179753, 24383497, 24935251, 26272509, 27188386, 28001369].
CHCHD4 is in a complex with G3BP1.